A compound

Properties:
  Formula: C10H14O
  Exact mass: 150.1045
  Mol weight: 150.2176

This compound is 4-sec-Butylphenol.
KEGG compound C14139
Also called: 4-(1-Methylpropyl)phenol; 1-Hydroxy-4-sec-butylbenzene

Cross-references:
  CAS: 99-71-8
  PubChem: 7846953
  ChEBI: 34442
  NIKKAJI: J362J
